# The MntP Mn2+ exporter (MntP) Family (TC 2.A.107)

Transporter Classification Database family. Class 2: Electrochemical Potential-driven Transporters; subclass 2.A: Porters (uniporters, symporters, antiporters). Superfamily: LysE Superfamily. 7 transport systems.

2.A.107.1.1  The manganese ion efflux pump, MntP (YebN). Regulated by the MntR regulatory protein and the MntS sRNA (Waters et al., 2011). This family has been designated the DUF204 family.
  Example: YebN of E. coli [Bacteria]
  Substrates: manganese(2+)
  Protein: mntP (P76264) - Manganese exporter MntP - Escherichia coli (strain K12) - 6 TMS - Cell inner membrane / Multi-pass membrane protein
  PMIDs: 9097040, 9278503, 16738553, 8107138, 15919996
  Pfam: PF02659

2.A.107.1.2  The Mth1812 of 184 aas and 6 TMSs.
  Example: Mth1812 of Methanobacterium thermoautotrophicum [Archaea]
  Substrates: manganese(2+)
  Protein: mntP (O27840) - Manganese exporter MntP - Methanothermobacter thermautotrophicus (strain ATCC 29096 / DSM 1053 / JCM 10044 / NBRC 100330 / Delta H) (Methanobacterium thermoautotrophicum) - 6 TMS - Cell membrane / Multi-pass membrane protein
  PMIDs: 9371463
  Pfam: PF02659

2.A.107.1.3  DUF204 homologue
  Example: DUF204 homologue of Halobacillus halophilus [Firmicutes]
  Protein: I0JS30 - Uncharacterized protein - Halobacillus halophilus (strain ATCC 35676 / DSM 2266 / JCM 20832 / NBRC 102448/ NCIMB 2269) - 6 TMS

2.A.107.1.4  A manganese efflux pump of 184 aas and 6 TMSs.
  Example: Mn2+ exporter of Bacillus altitudinis
  Protein: WP_100324686.1 - manganese efflux pump - Bacillus altitudinis - 6 TMS

2.A.107.1.5  A manganese efflux pumpof 185 aas and 6 TMSs.
  Example: Mn2+ exporter of Bacillus subtilis
  Substrates: manganese(2+)
  Protein: WP_089030044.1 - manganese efflux pump - Bacillus subtilis - 6 TMS

2.A.107.2.1  Hypothetical protein of 188 aas
  Example: HP of Halanaerobium hydrogeniformans [Firmicutes]
  Protein: E4RIT5 - Uncharacterized protein - Halanaerobium sp. (strain sapolanicus) - 6 TMS

2.A.107.3.1  Membrane protein of 210 aas
  Example: Membrane protein of Bacillus subtilis [Firmicutes]
  Protein: L8Q2C2 - Integral inner membrane protein - Bacillus subtilis subsp. inaquosorum KCTC 13429 - 6 TMS